Pathway: dimethylallyl diphosphate biosynthesis
Organism: Jannaschia sp. (strain CCS1)

Class: Isoprenoid biosynthesis

Sub-pathway: dimethylallyl diphosphate from isopentenyl diphosphate
Step 1 of 1: Isopentenyl-diphosphate Delta-isomerase, gene idi (Jann_0168), UniProt Q28W27, EC 5.3.3.2
  isopentenyl diphosphate = dimethylallyl diphosphate [RHEA:23284]
  Cofactors: Mg(2+), Mn(2+)
  Location: Cytoplasm
  Evidence for the pathway: by sequence model
